ANXA6 (annexin A6)
Signalling relations curated in SPIKE. Organism: Homo sapiens.

- Interacts with: S100A1 (IP) [PMID 16189514]; H2AX (IP) [PMID 20000738]; GRB2 (Y2H) [PMID 17145710]; ACTB (Y2H) [PMID 17145710]; RASA1 (IP) [PMID 16189514]; CDC73 (IP) [PMID 16169070]; TJP1 (Y2H) [PMID 16944923, 17145710]; S100B (IP) [PMID 16189514]